melt, melted (Drosophila melanogaster)
======================================

Lipid-related gene in the LIPID MAPS Proteome Database (LMP009130). Gene ID 38785. UniProt Q9VS24, M9PEK0.

Synonyms: 1441/14; anon-WO03014152.10; CG8624; dMelt; Dmel\CG8624; Melt; Q9VS24_DROME
Map Location: 65E4-65E5
Function: Participates in fat metabolism regulation by recruiting FOXO and the TSC1-TSC2 complex to the cell membrane, which positively regulates TOR activity and negatively regulates the expression of FOXO target genes. Involved in R8 photoreceptor subtype specification. During early embryonic development, may be required for ectodermal patterning. {ECO:0000269 PubMed:11102367, ECO:0000269 PubMed:16054033, ECO:0000269 PubMed:16143107}.
Similarity: Belongs to the MELT/VEPH family. {ECO:0000305}.
Similarity: Contains 1 PH domain.
Similarity: Contains 1 PH domain. {ECO:0000255 PROSITE- ProRule:PRU00145}.
Subcellular Location: Cell membrane {ECO:0000269 PubMed:16054033}; Peripheral membrane protein {ECO:0000269 PubMed:16054033}; Cytoplasmic side {ECO:0000269 PubMed:16054033}.
Subunit: Interacts with TSC1 and FOXO. {ECO:0000269 PubMed:16054033}.
GO function: phosphatidylinositol-5-phosphate binding (IDA); phosphatidylinositol binding (IDA)
GO process: cell fate specification (IMP); ectoderm development (IEP); insulin receptor signaling pathway (IMP); lipid metabolic process (IEA); metabolic process (IMP); peripheral nervous system development (IMP); R8 cell fate specification (IMP); regulation of response to DNA damage stimulus (IGI); sequestering of triglyceride (IMP)
GO component: plasma membrane (IDA)
Domains: Armadillo-like helical; Armadillo-type fold; Pleckstrin homology domain; Pleckstrin homology-like domain